N-acetylglucosamine-6-phosphate deacetylase (Putative N-acetylglucosamine-6-phosphate deacetylase, AMDHD2, UniProt Q9Y303)

Organism: Homo sapiens
EC: 3.5.1.25
Copies in the complex: 4

Function:
Hydrolyzes the N-glycolyl group from N-glycolylglucosamine 6-phosphate (GlcNGc-6-P) in the N-glycolylneuraminic acid (Neu5Gc) degradation pathway. Although human is not able to catalyze formation of Neu5Gc due to the inactive CMAHP enzyme, Neu5Gc is present in food and must be degraded.

Reactions catalysed:
N-Acetyl-D-Glucosamine 6-Phosphate + Water => Acetic acid + Glucosamine 6-phosphate
N-Acetyl-D-Glucosamine 6-Phosphate + Water => D-glucosamine 6-phosphate + Acetic acid